Possible Homo sapiens genes, matched automatically to the figure's text: AKT1, AKT2, AKT3, NFKB1, RELA, RELB, REL, NFKB2, TP53, TP63, TP73, MTOR, MAPK3, MAPK1, MIR375, ESR1, ERAL1

Caption: Signal pathways of biochanin A in breast cancer. Biochanin A can suppress the viability, invasion, and growth of breast cancer cells by inhibiting the Erk1/2, mTOR, Akt, NF-κB, and p53 signaling pathway, while it can enhance cell proliferation through the MiR-199a-3p/Era pathway. Orange arrows indicate inhibitory effects, while green arrows represent inducing effects
Paper: Astragalus membranaceus: A Traditional Chinese Medicine with Multifaceted Impacts on Breast Cancer Treatment. Zhong Tang, et al. Biomolecules. 2024 Oct;14(10). PMC11506204, F4
Pathway figure: Signal pathways of biochanin A in breast cancer
